Automatic matches of the figure's words to Homo sapiens gene names (unchecked): MTOR, RNF152, SKP2, NPRL2, SEC13, SLC3A2, CAB39, STK11, FLCN, CLIP1, DDIT4, GRB10, DEPTOR, GSK3B, RPTOR, LPIN1, MLST8, TNF, IKBKB, RHEB, TELO2, AKT1S1, EIF4E, EIF4B, RPS6, CHUK, BRAF, PDPK1, NRAS, RHOA, PTEN, GRB2, RICTOR, IGF1, IRS1, INSR, PRR5, SGK1, NOS1, TTI1

Caption: The KEGG pathway of mammalian target of rapamycin (mTOR) signaling pathway
Paper: Integrating genome-wide DNA methylation and mRNA expression profiles identified different molecular features between Kashin-Beck disease and primary osteoarthritis. Yan Wen, et al. Arthritis Res Ther. 2018;20:41. PMC5842623, F1
Pathway figure: Mammalian target of rapamycin (mTOR) signaling pathway
